Methylated-corrinoid-Fe-S-Proteins (cpd27517) in ModelSEED biochemistry

formula C68H98CoN16O16PR2, charge 2; SMILES *[NH2+][C@@H](Cc1c[nH]c[nH+]1)C(*)=O.COc1ccc2c(c1)ncn2[C@H]1O[C@H](CO)[C@@H](OP(=O)([O-])O[C@H](C)CNC(=O)CC[C@@]2(C)C3=C(C)C4=[N+]5C(=CC6=[N+]7C(=C(C)C8=[N+]9[C@@](C)([C@@H]([C@@H]2CC(N)=O)[N]3[Co-2]579[CH3])[C@@](C)(CC(N)=O)[C@@H]8CCC(N)=O)[C@@](C)(CC(N)=O)[C@@H]6CCC(N)=O)C(C)(C)[C@@H]4CCC(N)=O)[C@H]1O

Synonyms: CH3-Co(III)FeSP; a [methyl-Co(III) corrinoid Fe-S protein]; a methylated corrinoid Fe-S protein

MetaCyc Methylated-corrinoid-Fe-S-Proteins

Formed in:
- Acetyl-CoA + Corrinoid-Fe-S-proteins <=> CoA + CO + Methylated-corrinoid-Fe-S-Proteins (rxn19033, EC 2.3.1.169)
- Acetyl-CoA + 2 H+ + MTAC <=> CoA + CO + Methylated-corrinoid-Fe-S-Proteins (rxn46111, EC 2.3.1.169)
- H2O + Acetyl-CoA + MTAC + 2 Oxidized-ferredoxins <=> CoA + CO2 + H+ + Methylated-corrinoid-Fe-S-Proteins + 2 Reduced-ferredoxins (rxn58303)
Consumed in:
- Tetrahydrofolate + Methylated-corrinoid-Fe-S-Proteins <=> 5-Methyltetrahydrofolate + Corrinoid-Fe-S-proteins (rxn20191, EC 2.1.1.-)
- tetrahydrosarcinapterin + Methylated-corrinoid-Fe-S-Proteins <=> 5-Methyl-H4SPT + Corrinoid-Fe-S-proteins (rxn23239, EC 2.1.1.245)
- CoA + CO + Methylated-corrinoid-Fe-S-Proteins <=> Acetyl-CoA + Co-E-Clth (rxn27672)
- tetrahydrosarcinapterin + Methylated-corrinoid-Fe-S-Proteins <=> H+ + 5-Methyl-H4SPT + MTAC (rxn41845, EC 2.1.1.245)
- Methylated-corrinoid-Fe-S-Proteins + THF-GLU-N <=> H+ + MTAC (rxn42894, EC 2.1.1.258)
- H4MPT + Methylated-corrinoid-Fe-S-Proteins <=> H+ + MTAC (rxn45243)
- Homocysteine + Methylated-corrinoid-Fe-S-Proteins <=> L-Methionine + H+ + MTAC (rxn60171)